(3-chloro-4-fluoro-phenyl)-(6-(4-diethylaminomethyl-piperidin-1yl)-pyrimido(5,4-d)pyrimidin-4-yl)amine
organism not stated, Comparative Toxicogenomics Database, MeSH C495482

(3-chloro-4-fluoro-phenyl)-(6-(4-diethylaminomethyl-piperidin-1yl)-pyrimido(5,4-d)pyrimidin-4-yl)amine results in decreased activity of protein:
- EGFR (PMID 22573732)
